MNXR178811: TRANS-RXNAVI-26433.ce.brachyexp.RHAMNULOSE_RHAMNULOSE

Reaction: L-rhamnulose [side 1] = L-rhamnulose [side 2]
Mass and charge balanced. Transport between compartments.

The same reaction in each source database:
- ModelSEED rxn29486 (TRANS-RXNAVI-26433.ce.brachyexp.RHAMNULOSE_RHAMNULOSE): L-Rhamnulose [outside] = L-Rhamnulose [inside]
